Disease: MHC class I deficiency
KEGG disease H00984
Category: Immune system disease

MHC class I deficiency (MHC1D) is a rare recessive genetic immune disorder endorsed by a partial or complete absence of major histocompatibility complex (MHC) or human leukocyte antigen (HLA) expression. BLS could be grouped as Type I, Type II and Type III based on defective surface MHC expression. The mutations in the TAP subunits are one of the most common features of BLS type I. MHC I deficiency due to tapasin (TAPBP) deficiency was also discovered recently.

[Genes]
(MHC1D1) TAP1 (transporter 1, ATP binding cassette subfamily B member)
(MHC1D2) TAP2 (transporter 2, ATP binding cassette subfamily B member)
(MHC1D3) TAPBP (TAP binding protein)
(MHC1D4) B2M (beta-2-microglobulin)

[Pathways]
ABC transporters (hsa02010)
Phagosome (hsa04145)
Antigen processing and presentation (hsa04612)

[Parent group]
Combined immunodeficiency
Disorders of adaptive immunity
Primary immunodeficiency disease

[Subgroups]
Bare lymphocyte syndrome type1 (MHC1D1)
Hypercatabolic hypoproteinemia (MHC1D4)

[Classification]
Human diseases in ICD-11 classification > 04 Diseases of the immune system > Primary immunodeficiencies > 4A01  Primary immunodeficiencies due to disorders of adaptive immunity

[Cross-references]
ICD-11: 4A01.11
OMIM: 604571 620813 620814

[References]
Shrestha D et al. Bare lymphocyte syndrome: an opportunity to discover our immune system. Immunol Lett 141:147-57 (2012) PMID:22027563 [TAP1, TAP2]
Yabe T et al. A subject with a novel type I bare lymphocyte syndrome has tapasin deficiency due to deletion of 4 exons by Alu-mediated recombination. Blood 100:1496-8 (2002) PMID:12149238 [TAPBP]
Ardeniz O et al. beta2-Microglobulin deficiency causes a complex immunodeficiency of the innate and adaptive immune system. J Allergy Clin Immunol 136:392-401 (2015) PMID:25702838 [B2M]
